Polr2d: innate immunity interactions
Curated in InnateDB. Organism: Mus musculus.

Complex of 291 interactors (physical association; G3bp1 rna, Mug1 rna, Sepsecs rna, Kif24 rna, Rtn3 rna, Tmem210 rna, Bpifb5 rna, Bcas1 rna, Mamld1 rna, 4933411K16Rik rna, Mfge8 rna, Tead3 rna, Cope rna, P4htm rna, Dnttip1 rna, Rab11fip2 rna, Dnajc10 rna, Src rna, Fbxo28 rna, Fstl4 rna, Mrpl15 rna, Zc3h10 rna, Mob3b rna, Mt4 rna, Bdkrb1 rna, Hmox1 rna, 6030452D12Rik rna, Ubr3 rna, Ikbke rna, Ctnna1 rna, Dcaf7 rna, Kndc1 rna, Camk1g rna, Dcaf5 rna, Hira rna, Ranbp2 rna, Kpnb1 rna, Mink1 rna, BC025446 rna, 1700019G17Rik rna, Ddx17 rna, Taar9 rna, Pgf rna, Mapk8ip2 rna, Rps2 rna, Slc25a4 rna, Chid1 rna, Slc25a1 rna, Pycrl rna, Tmprss3 rna, Gm6460 rna, Draxin rna, Tnxb rna, Fus rna, Rangap1 rna, Stk17b rna, Gtpbp6 rna, Fgfr4 rna, Miox rna, 2310061C15Rik rna, Tnrc6c rna, Nlrc5 rna, Epn1 rna, Dlst rna, Neu1 rna, Asb13 rna, Rere rna, Luc7l2 rna, Srsf1 rna, Ccnc rna, Ebf4 rna, Chd4 rna, Mknk2 rna, Hadh rna, Scarf2 rna, 2310036O22Rik rna, Acsf2 rna, Cxcr4 rna, Ddi2 rna, Mtch2 rna, Zfp692 rna, Ifngr2 rna, March6 rna, Rundc3a rna, Snhg3 rna, Kpna2 rna, Sox15 rna, BC005537 rna, Hdac10 rna, Pcsk7 rna, Npm3 rna, Pfkl rna, Gabarap rna, Serpina10 rna, Ddx51 rna, Sdk2 rna, Csnk1g2 rna, Pi4ka rna, Rnf115 rna, Sumo3 rna, Gnpat rna, Masp2 rna, Tbrg4 rna, Vamp2 rna, Sdf2l1 rna, Alg9 rna, Cth rna, Parvg rna, Tssk5 rna, Sh3rf1 rna, Zranb2 rna, Sec24c rna, Recql5 rna, Psmd6 rna, Parl rna, Rsl24d1 rna, Rnf5 rna, Mdn1 rna, Rab4b rna, Rexo1 rna, Thumpd3 rna, Atp13a2 rna, Pou2af1 rna, Timm23 rna, Chd3 rna, Tmbim6 rna, Ifrd2 rna, Srsf5 rna, Gnas rna, Smg5 rna, Hnrnpab rna, Mal rna, Pex19 rna, Srpr rna, Rnf4 rna, Olfr1163 rna, Traf2 rna, Bap1 rna, Aspa rna, Shisa5 rna, Acaca rna, Ddx50 rna, Olfr684 rna, Rbx1 rna, Coq6 rna, Dtnb rna, Eif4g1 rna, Morc2a rna, Opn5 rna, Anapc2 rna, Lrrc33 rna, Rabggtb rna, Pdia6 rna, Tcf3 rna, Glt8d1 rna, Wdr61 rna, Inhbb rna, Adnp2 rna, Ilf3 rna, Ubp1 rna, Ranbp3 rna, R3hdm1 rna, Mcm7 rna, Xrn2 rna, Hiat1 rna, Mcm4 rna, Pa2g4 rna, P2rx4 rna, Dand5 rna, Slc29a1 rna, Elovl1 rna, Ccna2 rna, Rbm38 rna, Dtymk rna, Appbp2 rna, ORF61 rna, Mef2d rna, Mkrn1 rna, Tkt rna, Ddx49 rna, Dgkz rna, Amy1 rna, Nat10 rna, Ankzf1 rna, Cabin1 rna, Ptp4a2 rna, Lactb2 rna, Pml rna, Imp3 rna, Polr2d rna, Bst2 rna, Emd rna, 2010204K13Rik rna, D4Wsu53e rna, Lrrc71 rna, Rcl1 rna, Arhgap23 rna, Ahcy rna, Bhlhe40 rna, Cyb5r1 rna, Bag3 rna, Ivns1abp rna, Lphn1 rna, Ak2 rna, Spcs3 rna, Tug1 rna, Nedd8 rna, B4galt1 rna, Pitpnm2 rna, 2410001C21Rik rna, Actc1 rna, Rasal1 rna, Rnf123 rna, TDPOZ1 rna, 1300001I01Rik rna, Xrcc6bp1 rna, Rer1 rna, Cyb5b rna, Pcnp rna, Stmn1 rna, Nup62 rna, Gna11 rna, Ncapd2 rna, Dpp7 rna, Vipas39 rna, Arfgap1 rna, Cd72 rna, Mll2 rna, Klhdc2 rna, Mll3 rna, Rmnd1 rna, 2810008D09Rik rna, Wdr77 rna, Slc35c2 rna, Tlk2 rna, Pdcd6 rna, Irf3 rna, Rgl2 rna, Rrnad1 rna, Clk1 rna, BC005624 rna, Zcchc17 rna, Fermt3 rna, Dync1li1 rna, Ing4 rna, Ace rna, Mettl22 rna, Tef rna, Dnaja3 rna, Pafah1b3 rna, Pdcd11 rna, Atp2a1 rna, Sall1 rna, Ctsa rna, Atg4d rna, Rbm6 rna, Slc25a12 rna, Psmb7 rna, Dctn2 rna, Ino80 rna, Chtop rna, Fbxl3 rna, Bmi1 rna, Csnk1d rna, Arl1 rna, Clcn4-2 rna, Tuba3a rna, Oxct1 rna, Trim25 rna, Tbc1d23 rna, Pnp rna, Mbtd1 rna, Trim11 rna, Akt3 rna, Kif1c rna, Prpsap1 rna, Smap2 rna, Larp1 rna, Olfr456 rna, Supt4h1 rna, Spata2 rna, Uhrf1bp1l rna, Sae1 rna). rna immunoprecipitation, B cell, spleen, PMID 23553835